Pathway figure: VEGF/VEGFR signaling pathway
Paper: Predictive Value of Serum VEGF Levels in Non-Small Cell Lung Cancer: A Review. Eleni Kokkotou, et al. Oncol Res. 2025;33(10). PMC12494102, F1
Text mining of the figure suggests these Homo sapiens genes: PIGF, VEGFA, NRP1, RAF1
